Regulated operon: ywbC
Species: Bacillus subtilis 168
Database: DBTBS 4.1

Genes
Genes Synonyms Direction Genome position Function COG ID
ywbC ipa-18r + 3937135..3937515 COG0346E

Operon evidence: Genome analysis; downstream genes are on the opposite strand
Reference: Presecan E, et al. (1997)

Promoters

No Data

Terminator

Terminator sequence Absolute position Position from stop codon Free energy [kcal/mol] Downstream of
ATAAAGAACGTACATTTTGTGATGTACGTTCTTTTTTATCTATACC
     >>>>>>>>>>>    <<<<<<<<<<<
3937523..3937548
8..33
-15.6
ywbC
